Pathway figure: Growing recognition of the role for rare missense substitutions in breast cancer susceptibility
Paper: Growing recognition of the role for rare missense substitutions in breast cancer susceptibility. Sean V Tavtigian, et al. Biomark Med. 2014;8(4):589-603. PMC4336165, F2
Text mining of the figure suggests these Homo sapiens genes: RAD50, MRE11, ATM, TP53, CHEK2, BARD1, BRCA1, BRIP1, PALB2, BRCA2, RAD51
Text mining of the figure suggests these Mus musculus genes: Rad50, Atm, Chek2, Bard1, Brca1, Brip1, Palb2, Brca2, Rad51

Caption: Following detection of DNA double-strand breaks, the MRN complex (MRE11A–RAD50–NBN) activates the ATM kinase. ATM in turn phosphorylates downstream effectors including BRCA1, CHEK2 and p53. CHEK2 and p53 activate cell cycle arrest to provide time for DNA damage repair, and p53 also plays a key role in apoptotic signaling. PALB2 interacts with BRCA1 and BRCA2 and is important for the localization of BRCA2 to sites of DNA repair. BARD1 and BRCA1 are structural homologs and heterodimerize through their amino terminal RING domains. Phosphorylated CtIP (RBBP8) and BRIP1 interact with BRCA1s carboxy-terminal BRCT repeats; these BRCA1-containing complexes stimulate homologous recombination repair and inhibit the relatively mutagenic process of double-strand break repair by nonhomologous end joining. The central section of BRCA2 (encoded by exon 11) has eight RAD51 binding sites that play a role in concentrating RAD51 at sites requiring repair by homologous recombination. RAD51 and its paralogs, including RAD51C and XRCC2, then mediate strand invasion during repair by homologous recombination. Solid arrows represent a direct interaction between the proteins indicated. Dotted arrows represent the impact of a proteins activity on the cellular process indicated [–].
